MNXR136744: R08339

Reaction: edifenphos (MNXM51825) = 6-(dimethylamino)-4,4-diphenylheptan-3-one (MNXM93583)
Not balanced or not checked.
Compounds:
- edifenphos (MNXM51825; chebi:34735), C14H15O2PS2, charge 0, SMILES CCOP(=O)(SC1=CC=CC=C1)SC1=CC=CC=C1
- 6-(dimethylamino)-4,4-diphenylheptan-3-one (MNXM93583; chebi:167309), C21H27NO, charge 0, SMILES CCC(=O)C(CC(C)N(C)C)(C1=CC=CC=C1)C1=CC=CC=C1
EC numbers: 1.14.14.1 (unspecific monooxygenase)

The same reaction in each source database:
- ModelSEED rxn11866 (R08339): Methadone = EDDP
